EC 2.1.1.34: tRNA (guanosine(18)-2'-O)-methyltransferase

Reaction catalysed:
- guanosine(18) in tRNA + S-adenosyl-L-methionine = 2'-O-methylguanosine(18) in tRNA + S-adenosyl-L-homocysteine + H(+)
Other names: tRNA (Gm18) 2'-O-methyltransferase; tRNA (Gm18) methyltransferase
Comments:
- The enzyme catalyzes the methylation of guanosine(18) in tRNA.
Class: Transferases (EC 2.-.-.-) > Transferring one-carbon groups (EC 2.1.-.-) > Methyltransferases (EC 2.1.1.-)
Rhea reactions: guanosine(18) in tRNA + S-adenosyl-L-methionine = 2'-O-methylguanosine(18) in tRNA + S-adenosyl-L-homocysteine + H(+) (RHEA:20077)

Swiss-Prot proteins (10 in 10 organisms):
- Aquifex aeolicus (strain VF5): trmH (O67577)
- Borreliella burgdorferi (strain ATCC 35210 / DSM 4680 / CIP 102532 / B31) (Borrelia burgdorferi): trmH (O51081)
- Escherichia coli (strain K12): trmH (P0AGJ2)
- Escherichia coli O157:H7: trmH (P0AGJ3)
- Homo sapiens (Human): TARBP1 (Q13395)
- Mus musculus (Mouse): Tarbp1 (E9Q368)
- Saccharomyces cerevisiae (strain ATCC 204508 / S288c) (Baker's yeast): TRM3 (Q07527)
- Shigella flexneri: trmH (P0AGJ4)
- Thermus thermophilus (strain ATCC 27634 / DSM 579 / HB8): trmH (Q5SM16)
- Thermus thermophilus (strain ATCC BAA-163 / DSM 7039 / HB27): trmH (Q72GI1)
